Organism: Homo sapiens

Receptors in cell-cell communication lists:
[this ligand] (Cadherin-11): listed by ConnectomeDB2025; inferred from the human pair; PMID 29742438
CDH8 (Cadherin-8): listed by ConnectomeDB2025; inferred from the human pair; PMID 29742438
MTNR1B (Melatonin receptor type 1B): listed by NicheNet v1; predicted

Ligand: CDH11
Protein name: Cadherin-11